Pathway: AMP biosynthesis via de novo pathway
Organism: Ehrlichia sennetsu (strain ATCC VR-367 / Miyayama) (Neorickettsia sennetsu)

Class: Purine metabolism

Sub-pathway: AMP from IMP
Step 1 of 2: Adenylosuccinate synthetase, gene purA (NSE_0225), UniProt Q2GEH7, EC 6.3.4.4
  IMP + L-aspartate + GTP = N(6)-(1,2-dicarboxyethyl)-AMP + GDP + phosphate + 2 H(+) [RHEA:15753]
  Cofactors: Mg(2+)
  Location: Cytoplasm
  Function: Plays an important role in the de novo pathway of purine nucleotide biosynthesis. Catalyzes the first committed step in the biosynthesis of AMP from IMP.
  Evidence for the pathway: by sequence model
